Pathway figure: A schematic of the mechanism of Panax notoginseng root (PNR) in its enhancing of antiviral interferon-mediated immune responses and natural killer (NK) cell activity
Paper: Protective Effect of Panax notoginseng Root Water Extract against Influenza A Virus Infection by Enhancing Antiviral Interferon-Mediated Immune Responses and Natural Killer Cell Activity. Jang-Gi Choi, et al. Front Immunol. 2017;8:1542. PMC5693858, F10
Automatic matches of the figure's words to Homo sapiens gene names (unchecked): TBK1, JAK1, TYK2, STAT1, IRF3

Caption: A schematic of the mechanism of Panax notoginseng root (PNR) in its enhancing of antiviral interferon-mediated immune responses and natural killer (NK) cell activity. PNR stimulates an antiviral state in murine macrophage cells by modulating the interferon (IFN) signaling pathway. PNR leads to the activation of IRF3 through TANK-binding kinase 1 (TBK1) and the production of type-I IFN. This secreted IFN can induce the inhibition of influenza A virus infection by stimulating the expression of stimulated target genes through the activation of signal transducer and activator of transcription 1, and these effects may be attributable to the ability of PNR to induce NK cell activity.
